Pafolacianine (USAN/INN)
KEGG drug D12249

[Properties]
- Formula: C61H67N9O17S4
- Exact mass: 1325.3538
- Mol weight: 1326.50

[Efficacy]
- Diagnostic aid (ovarian cancer)

[Targets]
- FOLR

[Pathways of the targets]
- Endocytosis (hsa04144)

[Classification]
- Anatomical Therapeutic Chemical (ATC) classification > V VARIOUS > V04 DIAGNOSTIC AGENTS > V04C OTHER DIAGNOSTIC AGENTS > V04CX Other diagnostic agents > V04CX10 Pafolacianine
- Target-based classification of drugs > Transporters > Other transporters > Others > FOLR

[Comment]
- Intraoperative imaging and detection of folate receptor positive malignant lesions
- ATC code: V04CX10
- Chemical structure group: DG03206
- Product (DG03206): D12250<US>

[Cross-references]
- CAS: 1628423-76-6
- PubChem: 497620662
